A drug

Properties
Formula: C118H151N19O24S4(C2H4O)n. C2H4O2

Efficacy
Diagnostic aid (fluorescent imaging)

This drug is Pegulicianine acetate (USAN).
KEGG drug D12887
Also called: Lumisight (TN)

Classification
Anatomical Therapeutic Chemical (ATC) classification > V VARIOUS > V04 DIAGNOSTIC AGENTS > V04C OTHER DIAGNOSTIC AGENTS > V04CX Other diagnostic agents > V04CX13 Pegulicianine
New drug approvals in the USA [br08319.html] > New molecular entities and new therapeutic biological products
New drug approvals in the USA, Europe and Japan [br08328.html] > Approval dates by FDA, EMA and PMDA

Comment
A fluorescent Imaging agent for the visualization of cancer.
ATC code: V04CX13
Product: D12887<US>

Cross-references
CAS: 2230217-18-0
PubChem: 497621300
